# L-arginine degradation IV (arginine decarboxylase/agmatine deiminase pathway) (ARGDEG-III-PWY)

Organism: Pseudomonas aeruginosa PAO1
Source: PAMDB

## Proteins
N-carbamoylputrescine amidohydrolase N-carbamoylputrescine amidase (aguB, PA0293); agmatine deiminase agmatine iminohydrolase (aguA, PA0292); Biosynthetic arginine decarboxylase (speA, PA4839)

## Metabolites
Hydrogen ion; Water; Ammonium; Carbon dioxide; putrescine; N-carbamoylputrescine; agmatine; L-arginine